virgatanol
Bos taurus, Comparative Toxicogenomics Database, MeSH C000624217

Virgatanol results in decreased activity of protein:
- ARG1 (PMID 28837342)
